MNXR183261: reaction in the MetaNetX namespace

Reaction: GDP + (Man)2(Ser/Thr)1 = GDP-alpha-D-mannose + (Man)1(Ser/Thr)1
Not balanced or not checked.
Compounds:
- GDP (MNXM1103285; chebi:58189), C10H12N5O11P2, charge -3, SMILES NC1=NC2=C(N=CN2[C@@H]2O[C@H](COP(=O)([O-])OP(=O)([O-])[O-])[C@@H](O)[C@H]2O)C(=O)N1
- (Man)2(Ser/Thr)1 (MNXM174099; seedM:cpd21703)
- GDP-alpha-D-mannose (MNXM1104188; chebi:57527), C16H23N5O16P2, charge -2, SMILES NC1=NC2=C(N=CN2[C@@H]2O[C@H](COP(=O)([O-])OP(=O)([O-])O[C@H]3O[C@H](CO)[C@@H](O)[C@H](O)[C@@H]3O)[C@@H](O)[C@H]2O)C(=O)N1
- (Man)1(Ser/Thr)1 (MNXM174098; seedM:cpd21719)

The same reaction in each source database:
- ModelSEED rxn39941: GDP-mannose + (Man)1(Ser/Thr)1 = GDP + (Man)2(Ser/Thr)1
